Naled
Mus musculus, Comparative Toxicogenomics Database, MeSH D009267

Naled results in decreased activity of protein:
- Apeh (PMID 15888665)
